Equation: nocardicin C + 4 reduced [2Fe-2S]-[ferredoxin] + 2 O2 + 2 H(+) = nocardicin A + 4 oxidized [2Fe-2S]-[ferredoxin] + 3 H2O
Left side:
- nocardicin C [nocardicin C dizwitterion]: CHEBI:131948; formula C23H26N4O8, charge 0; SMILES [NH3+][C@H](CCOc1ccc([C@@H]([NH3+])C(=O)N[C@H]2CN([C@@H](C(=O)[O-])c3ccc(O)cc3)C2=O)cc1)C(=O)[O-]
- 4 x reduced [2Fe-2S]-[ferredoxin]: GENERIC:10001; reactive part [2Fe-2S](1+) (CHEBI:33738)
- 2 x O2 [dioxygen]: CHEBI:15379; formula O2, charge 0; SMILES O=O
- 2 x H(+) [hydron]: CHEBI:15378; formula H, charge 1; SMILES [H+]
Right side:
- nocardicin A [nocardicin A(2−)]: CHEBI:77658; formula C23H22N4O9, charge -2; SMILES [NH3+][C@H](CCOc1ccc(/C(=N/[O-])C(=O)N[C@H]2CN([C@@H](C(=O)[O-])c3ccc(O)cc3)C2=O)cc1)C(=O)[O-]
- 4 x oxidized [2Fe-2S]-[ferredoxin]: GENERIC:10000; reactive part [2Fe-2S](2+) (CHEBI:33737)
- 3 x H2O [water]: CHEBI:15377; formula H2O, charge 0; SMILES O
Reaction SMILES (left to right): [NH3+][C@@H](C(=O)N[C@H]1CN([C@@H](C(=O)[O-])C2=CC=C(O)C=C2)C1=O)C1=CC=C(OCC[C@@H]([NH3+])C(=O)[O-])C=C1.S1[Fe]S[Fe+]1.S1[Fe]S[Fe+]1.S1[Fe]S[Fe+]1.S1[Fe]S[Fe+]1.O=O.O=O.[H+].[H+]>>[NH3+][C@H](CCOC1=CC=C(/C(=N/[O-])C(=O)N[C@H]2CN([C@@H](C(=O)[O-])C3=CC=C(O)C=C3)C2=O)C=C1)C(=O)[O-].S1[Fe+]S[Fe+]1.S1[Fe+]S[Fe+]1.S1[Fe+]S[Fe+]1.S1[Fe+]S[Fe+]1.[H]O[H].[H]O[H].[H]O[H]
Status: approved, chemically balanced.

Enzymes curated in Swiss-Prot (1 proteins, 1 organisms):
- Nocardia uniformis subsp. tsuyamanensis: nocL (Q5J1R4; experimental; PMID:12105888, PMID:15629944)

Literature: PMID:15629944, PMID:12105888

Enzyme classification: EC 1.14.15.43, nocardicin C N-oxygenase
Cross-references: MetaCyc RXN-17838; KEGG R10882
Comment: Multi-step reaction: RHEA:82035 + RHEA:82039 + RHEA:82043
Rhea entry RHEA:82031.
